Class: enzyme

Ligands:
1. C21 (inhibitor, inhibition; pIC50 5.1; human; PMID 21838253)
2. EPZ020411 (inhibitor, inhibition, selective; pIC50 8.0; human; PMID 26101569)
3. MS023 (inhibitor, inhibition, family selective; pKi 9.1; human)
4. MS023 (inhibitor, inhibition, family selective; pKd 8.2; human)
5. MS049 (inhibitor, inhibition, selective; pKd 7.1; human; PMID 27584694)
6. MS049 (inhibitor, inhibition, selective; pIC50 7.4; human; PMID 27584694)
7. SGC6870 (inhibitor, inhibition; pIC50 7.1; human; PMID 33591753)

Target: protein arginine methyltransferase 6
Family: Protein arginine N-methyltransferases
Genes: human PRMT6; mouse Prmt6; rat Prmt6